Kinetic measurements of one enzymatic reaction
Pseudomonas aeruginosa: Transferring alkyl or aryl groups, other than methyl groups (EC 2.5.1), A6V1U9. Source: Chemical mechanism and substrate specificity of RhlI, an acylhomoserine lactone synthase from Pseudomonas aeruginosa (PMID 15723540).
  - forward direction; recombinant; pH 7.2; kcat 0.35 ± 0.02 s^-1, kcat/Km(Butyryl-[acp]) 4.7e+04 ± 8000 M^-1 s^-1, concentration(S-Adenosyl-L-methionine) 0.0001 M, Km(Butyryl-[acp]) 7.4e-06 ± 1.2e-06 M
  - forward direction; recombinant; pH 7.2; kcat/Km(Butyryl-[acp]) 7.8e+04 ± 6000 M^-1 s^-1, kcat 0.46 ± 0.01 s^-1, Km(Butyryl-[acp]) 5.9e-06 ± 4e-07 M, concentration(S-Adenosyl-L-methionine) 0.0001 M
  - forward direction; recombinant; pH 7.2; concentration(S-Adenosyl-L-methionine) 0.0001 M, Km(Butyryl-[acp]) 0.000283 ± 9e-06 M, kcat/Km(Butyryl-[acp]) 93 ± 3 M^-1 s^-1, kcat 0.0264 ± 0.0004 s^-1

Reaction: S-Adenosyl-L-methionine + Butyryl-[acp] <-> 5'-Deoxy-5'-(methylthio)adenosine + Holo-[acyl-carrier protein] + N-Butyryl-L-homoserine lactone (SABIO-RK)
KEGG Reaction: R08939
MetaNetX Reaction: MNXR150462
MetaCyc Reaction: RXN-10024